Relations of Homo sapiens LPIN1 in PhosphoSitePlus, through Pathway Commons

LPIN1 has its phosphorylation controlled by SRC [PMID 33203880].